One subsystem of iMM1415, a genome-scale metabolic model of Mus musculus: 21 reactions and 25 genes.

reaction | equation | compartment | EC | gene rule | PMID
Alpha-amylase, extracellular (strch1 -> strch2) | 8 H2O + Starch, structure 1 (1,6-{7[1,4-Glc], 4[1,4-Glc]}) -> 8 D-Glucose + Starch, structure 2 (1,6-{2[1,4-Glc], [1,4-Glc]}) | extracellular space | - | Slc3a2 or 280 or Amy2a4 or Amy2a4 or Amy2a4 or (Slc3a1 and Slc7a9) or Amy2a4 or Amy1 | -
Oligo-1,6-glucosidase (strch2 ->strch3), extracellular | H2O + Starch, structure 2 (1,6-{2[1,4-Glc], [1,4-Glc]}) -> D-Glucose + Maltose C12H22O11 | extracellular space | - | Sis | -
Alpha-glucosidase, extracellular | H2O + Maltose C12H22O11 -> 2 D-Glucose | extracellular space | 3.2.1.20 | Mgam | -
Alpha-amylase, extracellular (glygn2 -> glygn4) | Glycogen, structure 2 (glycogenin-1,6-{7[1,4-Glc], 4[1,4-Glc]}) + 8 H2O -> 8 D-Glucose + Glycogen, structure 4 (glycogenin-1,6-{2[1,4-Glc], [1,4-Glc]}) | extracellular space | - | Slc3a2 or 280 or Amy2a4 or Amy2a4 or Amy2a4 or (Slc3a1 and Slc7a9) or Amy2a4 or Amy1 | -
Oligo-1,6-glucosidase (glygn4 -> glygn5), extracellular | Glycogen, structure 4 (glycogenin-1,6-{2[1,4-Glc], [1,4-Glc]}) + H2O -> D-Glucose + Glycogen, structure 5 (glycogenin-2[1,4-Glc]) | extracellular space | - | Sis | -
Glucoamylase, extracellular (glygn5 -> malt) | Glycogen, structure 5 (glycogenin-2[1,4-Glc]) + H2O -> Tyr-194 of apo-glycogenin protein (primer for glycogen synthesis) + Maltose C12H22O11 | extracellular space | - | Mgam | -
Maltodextrin glucosidase (maltotriose) | H2O + Maltotriose C18H32O16 -> D-Glucose + Maltose C12H22O11 | cytosol | 3.2.1.20 | Ganc | -
Alpha glucosidase | H2O + Maltose C12H22O11 -> 2 D-Glucose | cytosol | 3.2.1.20 | Ganc | -
Maltodextrin glucosidase (maltotriose), extracellular | H2O + Maltotriose C18H32O16 -> D-Glucose + Maltose C12H22O11 | extracellular space | 3.2.1.20 | Mgam | -
Maltodextrin glucosidase (maltotriose), lysosome | H2O + Maltotriose C18H32O16 -> D-Glucose + Maltose C12H22O11 | lysosome | 3.2.1.20 | Gaa | -
Alpha-glucosidase, lysosomal | H2O + Maltose C12H22O11 -> 2 D-Glucose | lysosome | 3.2.1.20 | Gaa | -
Alpha,alpha-trehalase | H2O + Trehalose -> 2 D-Glucose | cytosol | 3.2.1.28 | Pgghg | -
Alpha,alpha-trehalase | H2O + Trehalose -> 2 D-Glucose | extracellular space | 3.2.1.28 | Treh | -
UDPglucose 6-dehydrogenase | H2O + 2 Nicotinamide adenine dinucleotide + UDPglucose -> 3 H+ + 2 Nicotinamide adenine dinucleotide - reduced + UDP-D-glucuronate | cytosol | 1.1.1.22 | Ugdh | -
UDP-glucose glucophosphohydrolase | H2O + UDPglucose -> D-Glucose 1-phosphate + 2 H+ + UMP C9H11N2O9P | cytosol | 3.6.1.8, 3.6.1.45, 3.6.1.9 | Enpp1 or Enpp3 or Enpp2 | -
Glycogen debranching enzyme | Phosphorylase-limit dextrin (glycogenin-1,6{4[1,4-Glc], 4[1,4-Glc]}) + H2O -> D-Glucose + Glycogen, structure 3 (glycogenin-7[1,4-Glc]) | cytosol | - | Agl or Agl or Agl or Agl or Agl or Agl | -
Glycogen phosphorylase (amyls -> glc-D) | Glycogen, structure 3 (glycogenin-7[1,4-Glc]) + 7 H2O -> Tyr-194 of apo-glycogenin protein (primer for glycogen synthesis) + 7 D-Glucose | cytosol | - | Pygb or Pygl or Pygm | -
Glycogenin self-glucosylation | Tyr-194 of apo-glycogenin protein (primer for glycogen synthesis) + 8 UDPglucose -> Primed glycogenin (glycogenin-8[1,4-Glc]) + 8 H+ + 8 UDP C9H11N2O12P2 | cytosol | - | (8908 and Gys2) or (Gys2 and Gyg1) or (Gys1 and Gyg1) or (8908 and Gys1) | -
Glycogen synthase (ggn -> glygn1) | Primed glycogenin (glycogenin-8[1,4-Glc]) + 3 UDPglucose -> Glycogen, structure 1 (glycogenin-11[1,4-Glc]) + 3 H+ + 3 UDP C9H11N2O12P2 | cytosol | - | (8908 and Gys1) or (Gys2 and Gyg1) or (Gys1 and Gyg1) or (8908 and Gys2) | -
1,4-alpha-glucan branching enzyme (glygn1 -> glygn2) | Glycogen, structure 1 (glycogenin-11[1,4-Glc]) -> Glycogen, structure 2 (glycogenin-1,6-{7[1,4-Glc], 4[1,4-Glc]}) | cytosol | - | Gbe1 | -
Glycogen phosphorylase (glygn2 -> dxtrn) | Glycogen, structure 2 (glycogenin-1,6-{7[1,4-Glc], 4[1,4-Glc]}) + 3 Phosphate -> Phosphorylase-limit dextrin (glycogenin-1,6{4[1,4-Glc], 4[1,4-Glc]}) + 3 D-Glucose 1-phosphate | cytosol | - | Pygb or Pygm or Pygl | -

Subsystem: Starch and Sucrose Metabolism